Reaction: squalene + Reduced flavin + O2 = Flavin + H2O
Not balanced or not checked.
Compounds:
- squalene (MNXM1363956; chebi:15440), C30H50, charge 0, SMILES CC(C)=CCC/C(C)=C/CC/C(C)=C/CC/C=C(\C)CC/C=C(\C)CCC=C(C)C
- Reduced flavin (MNXM728242; seedM:cpd21035), C12H11N4O2*, charge 0, SMILES [*]N1C2=CC(C)=C(C)C=C2NC2C(=O)NC(=O)N=C21
- O2 (MNXM735438; chebi:15379), O2, charge 0, SMILES O=O
- Flavin (MNXM729101; seedM:cpd11630), C12H9N4O2*, charge 0, SMILES [*]N1C2=CC(C)=C(C)C=C2N=C2C(=O)NC(=O)N=C21
- H2O (WATER; mnx:WATER), H2O, charge 0, SMILES [H]O[H]

The same reaction in each source database:
- ModelSEED: O2 + Supraene + Reduced flavin = H2O + Flavin

Names: squalene monooxygenase
EC numbers: 1.14.14.17 (squalene monooxygenase)
Source identifiers: ModelSEED rxn48558
MetaNetX MNXR188070
